CRAT (carnitine O-acetyltransferase)
Signalling relations curated in SPIKE. Organism: Homo sapiens.

Upstream: PPARA activates (+) CRAT by transcription regulation [Qu 2010, PMID 20813756]
Interacts with: KPNA6 (IP) [PMID 16713569]; CTBP2 (IP) [PMID 16713569]; KPNA5 (IP) [PMID 16713569]